One subsystem of iCstrKCNa01FB23 (BioModels MODEL2304270005), a genome-scale metabolic model of Corynebacterium striatum: 12 reactions and 10 genes.

1. Ferrochelatase, EC 4.99.1.1
   Fe2+ + Protoporphyrin → 2 H+ + Protoheme  (cytosol)
   Genes: WP_086891414

2. Ferroxidase, EC 1.16.3.1
   4 Fe2+ + 4 H+ + O2 → 4 Fe3+ + 2 H2O  (periplasm)
   Genes: WP_086891706

3. Uroporphyrinogen-III synthase, EC 4.2.1.75
   Hydroxymethylbilane → H2O + Uroporphyrinogen III  (cytosol)
   Genes: WP_086892137

4. Uroporphyrinogen methyltransferase, EC 2.1.1.107
   2 S-Adenosyl-L-methionine + Uroporphyrinogen III → 2 S-Adenosyl-L-homocysteine + Dihydrosirohydrochlorin + H+  (cytosol)
   Genes: WP_086892467

5. Sirohydrochlorin dehydrogenase (NAD), EC 1.3.1.76
   Dihydrosirohydrochlorin + NAD+ → H+ + NADH + Sirohydrochlorin  (cytosol)
   Genes: WP_086892467

6. Sirohydrochlorin ferrochelatase, EC 4.99.1.4
   Fe2+ + Sirohydrochlorin → 3 H+ + Siroheme  (cytosol)
   Genes: WP_086892467

7. Uroporphyrinogen decarboxylase (uroporphyrinogen III), EC 4.1.1.37
   4 H+ + Uroporphyrinogen III → 4 CO2 + Coproporphyrinogen III  (cytosol)
   Genes: WP_086892134

8. Coproporphyrinogen oxidase (O2 required), EC 1.3.3.3
   Coproporphyrinogen III + 2 H+ + O2 → 2 CO2 + 2 H2O + Protoporphyrinogen IX  (cytosol)
   Genes: WP_086890932

9. Glutamate-1-semialdehyde aminotransferase, EC 5.4.3.8
   L-Glutamate 1-semialdehyde ⇌ 5-Amino-4-oxopentanoate  (cytosol)
   Genes: WP_086892123

10. Porphobilinogen synthase, EC 4.2.1.24
   2 5-Amino-4-oxopentanoate → H+ + 2 H2O + Porphobilinogen  (cytosol)
   Genes: WP_086892136

11. Glutamyl-tRNA reductase, EC 1.2.1.70
   L-Glutamyl-tRNA(Glu) + H+ + NADPH → L-Glutamate 1-semialdehyde + NADP+ + TRNA (Glu)  (cytosol)
   Genes: WP_086892139

12. Glutamyl-tRNA synthetase, EC 6.1.1.24
   ATP + L-Glutamate + TRNA (Glu) → AMP + L-Glutamyl-tRNA(Glu) + Diphosphate  (cytosol)
   Genes: WP_086892506

Subsystem: Porphyrin metabolism